methyl isobutyl ketone
Mus musculus, Comparative Toxicogenomics Database, MeSH C005458

Interactions in context:
- methyl isobutyl ketone promotes the reaction [2-dichlorobenzene results in increased activity of GLUD1 protein] (PMID 2554539)
